Bacterial Toxins
KEGG BRITE hierarchy ko02042

Type III toxins: Intracellular toxins:
ADP-ribosyltransferase
  Diphtheria toxin (DT)
    K00776 tox; NAD-diphthamide ADP-ribosyltransferase [EC:2.4.2.36]
  Cholera toxin/Heat-labile enterotoxin
    K10928 ctxA; cholera enterotoxin subunit A [EC:2.4.2.36]
    K10929 ctxB; cholera enterotoxin subunit B
  Exototoxin-A (ETA)
    K11020 toxA; exotoxin A [EC:2.4.2.-]
  Exoenzyme S/T
    K16635 exoS; exoenzyme S
    K16636 exoT; exoenzyme T
  Pertussis toxin (PT)
    K11023 ptxA, artA, pltA; pertussis toxin subunit 1 [EC:2.4.2.-]
    K11024 ptxB; pertussis toxin subunit 2
    K11025 ptxC; pertussis toxin subunit 3
    K11026 ptxD; pertussis toxin subunit 4
    K11027 ptxE; pertussis toxin subunit 5
  ADP-ribosyltransferase toxin ArtA/B
    K11023 ptxA, artA, pltA; pertussis toxin subunit 1 [EC:2.4.2.-]
    K19298 subB, artB, pltB; subtilase cytotoxin, subunit B
  ADP-ribosyltransferase SpyA
    K11044 spyA; C3 family ADP-ribosyltransferase [EC:2.4.2.-]
Metalloprotease
  Botulinum neurotoxin (BoNT)
    K06011 boNT; botulinum neurotoxin [EC:3.4.24.69]
    K16623 ntnH; botulinum neurotoxin type non-toxic component
    K16624 ha-33; main hemagglutinin component
    K16625 ha-17; hemagglutinin component HA-17
    K16626 ha-70; hemagglutinin components HA-22/23/53
  Tetanus toxin (TeTx)
    K08644 tetX; tentoxilysin [EC:3.4.24.68]
  Anthrax lethal toxin
    K08645 lef; anthrax lethal toxin endopeptidase [EC:3.4.24.83]
    K11030 pagA; protective antigen
Adenylate cyclase
  Anthrax edema toxin
    K11029 cyaA; anthrax edema toxin adenylate cyclase [EC:4.6.1.1]
    K11030 pagA; protective antigen
  Adenylate cyclase toxin (ACT)
    K22944 cyaA; bifunctional hemolysin/adenylate cyclase [EC:4.6.1.1]
  Exoenzyme Y
    K16637 K16637, exoY; adenylate cyclase ExoY
Others
  Zona occludens toxin
    K10954 zot; zona occludens toxin
  Shiga toxin
    K11006 stxA; shiga toxin subunit A
    K11007 stxB; shiga toxin subunit B
  Subtilase cytotoxin
    K19297 subA; subtilase cytotoxin, subunit A
    K19298 subB, artB, pltB; subtilase cytotoxin, subunit B
  Cytotoxic necrotizing factor 1/Dermonecrotic toxin (DNT)
    K11008 cnf1; cytotoxic necrotizing factor 1
  Enterotoxin ShET-1
    K11011 set1A; enterotoxin Set1A
    K11012 set1B; enterotoxin Set1B
  Vacuolating cytotoxin
    K11028 vacA; vacuolating cytotoxin
  Cytolethal distending toxin
    K11013 cdtA; cytolethal distending toxin subunit A
    K11014 cdtB; cytolethal distending toxin subunit B
    K11015 cdtC; cytolethal distending toxin subunit C
  Exfoliative toxin type A
    K11041 eta; exfoliative toxin A/B
  Toxin A/B
    K11063 tcdAB; toxin A/B
  Insecticidal toxin FitD/Mcf
    K19615 fitD, mcf; insecticidal toxin
  TccC-type insecticidal toxin
    K11021 tccC; insecticidal toxin complex protein TccC
  Heat-stable enterotoxin
    K16883 sta; heat-stable enterotoxin STa/STI
    K16884 stb; heat-stable enterotoxin STb/STII
  Typhoid toxin
    K11014 cdtB; cytolethal distending toxin subunit B
    K11023 ptxA, artA, pltA; pertussis toxin subunit 1 [EC:2.4.2.-]
    K19298 subB, artB, pltB; subtilase cytotoxin, subunit B

Type II toxins: Membrane damaging toxins:
Pore-forming toxins, Beta-pore-forming/Cholesterol-dependent
  K10948 hlyA; hemolysin
  K11031 slo; thiol-activated cytolysin
  K11032 hlyII; hemolysin II
  K11038 hlg, luk; leukocidin/hemolysin toxin family protein
  K11058 cpe; enterotoxin Cpe
Pore-forming toxins, RTX
  K10953 rtxA; RTX toxin RtxA
  K11005 hlyA; hemolysin A
  K11022 rtxA1, rtxA; structural toxin protein (hemagglutinin/hemolysin) RtxA
Pore-forming toxins, Other
  K03699 tlyC; magnesium and cobalt exporter, CNNM family
  K10952 ace; accessory cholera enterotoxin
  K11016 shlA, hhdA, hpmA; hemolysin
  K11017 shlB, hhdB, hpmB; hemolysin activation/secretion protein
  K11019 tdh; thermostable direct hemolysin
  K11028 vacA; vacuolating cytotoxin
  K29234 at; alpha-toxin
  K11033 nheA; non-hemolytic enterotoxin A
  K11034 nheBC; non-hemolytic enterotoxin B/C
  K11035 hblAB; hemolysin BL binding component
  K11036 hblC; hemolysin BL lytic component L2
  K11037 hblD; hemolysin BL lytic component L1
  K11039 hld; delta-hemolysin
  K11045 cfa; cAMP factor
  K11046 sagA; streptolysin S associated protein
  K11052 cylE; CylE protein
  K11068 hlyIII; hemolysin III
  K11139 hlyE, clyA, sheA; hemolysin E
Toxins that enzymatically damage the membrane
  K01114 plc; phospholipase C [EC:3.1.4.3]
  K16619 plc, cpa; phospholipase C / alpha-toxin [EC:3.1.4.3]
  K11018 tlh; thermolabile hemolysin
  K16638 exoU; exoenzyme U

Type I toxins: Toxins that act from the cell surface:
Superantigens
  K11010 ympA; superantigen YpmA
  K11040 se; staphylococcal enterotoxin
  K11041 eta; exfoliative toxin A/B
  K11043 tst; toxic shock syndrome toxin-1

Toxins that damage the extracellular matrix:
Hyaluronidases/Collagenases
  K23550 nanH; sialidase [EC:3.2.1.18]
  K01197 hya; hyaluronoglucosaminidase [EC:3.2.1.35]
  K01387 colA; microbial collagenase [EC:3.4.24.3]
  K08587 cloSI; clostripain [EC:3.4.22.8]

Not specified:
Ymt
  K11009 ymt; murine toxin
Hydrogen cyanide production
  K10814 hcnA; hydrogen cyanide synthase HcnA [EC:1.4.99.5]
  K10815 hcnB; hydrogen cyanide synthase HcnB [EC:1.4.99.5]
  K10816 hcnC; hydrogen cyanide synthase HcnC [EC:1.4.99.5]
Beta2 toxin
  K11057 cpb2; beta2-toxin
Enterotoxin
  K11059 entA; probable enterotoxin A
  K11060 entB; probable enterotoxin B
  K11061 entC; probable enterotoxin C
  K11062 entD; probable enterotoxin D
BteA
  K15126 bteA; type III secretion system cytotoxic effector protein
Superantigen-like protein
  K11042 ssl1; superantigen-like protein 1
  K23587 ssl5_11; superantigen-like protein 5/11
  K23586 ssl7, set1; superantigen-like protein 7
